Pyrimidine metabolism in Cricetulus griseus
Subsystem of iCHOv1_DG44, a genome-scale metabolic model of Cricetulus griseus. It holds 5 reactions and 5 genes.
The model file names no subsystems; reactions are grouped by the subsystem or pathway that their identifiers have in BiGG, VMH, KEGG or MetaCyc, so a group may be only a fragment of its pathway.

reaction | equation | compartment | EC | gene rule | PMID
CYTK1n: Cytidylate kinase (CMP),nuclear | ATP + CMP <-> ADP + CDP | nucleus | 2.7.4.25, 2.7.4.14 | Cmpk1 or Ak9 or Ak6 or Ak8 | -
DUTPDPm: DUTP diphosphatase | DUTP + H2O -> DUMP + H+ + Diphosphate | mitochondria | 3.6.1.-, 3.6.1.23, 3.6.1.9 | Dut | -
DUTPDPn: DUTP diphosphatase, nuclear | DUTP + H2O -> DUMP + H+ + Diphosphate | nucleus | 3.6.1.-, 3.6.1.23, 3.6.1.9 | Dut | -
DUTCP: DUTP:cytidine 5'-phosphotransferase | Cytidine + DUTP <-> CMP + DUDP + H+ | cytosol | 2.7.1.48 | - | -
DUTUP: DUTP:uridine 5'-phosphotransferase | DUTP + Uridine <-> DUDP + H+ + UMP | cytosol | 2.7.1.48 | - | -